2-aminoethylphosphonate degradation II (MetaCyc pathway; reactions matched in BKMS-react)

- beta-alanine-pyruvate transaminase (EC 2.6.1.18) [Homo sapiens AGXT2; Mus musculus Agxt2]; 2-aminoethylphosphonate-pyruvate transaminase (EC 2.6.1.37): (2-aminoethyl)phosphonate + pyruvate = 2-phosphonoacetaldehyde + L-alanine
   note: natural substrates
   ids: KEGG R04152; MetaCyc 2.6.1.37-RXN; BRENDA BR47396
-  (EC 1.2.1); aldehyde dehydrogenase (NAD+) (EC 1.2.1.3) [Homo sapiens ALDH1A1, ALDH1B1, ALDH3A2, ALDH3B2, ALDH7A1, ALDH9A1, ALDH2; Mus musculus Aldh1a1, Aldh1a7, Aldh1b1, Aldh3a2, Aldh3b2, Aldh3b3, Aldh7a1, Aldh9a1, Aldh2; Saccharomyces cerevisiae S288C ALD2, ALD3, HFD1; Arabidopsis thaliana ALDH22A1, ALDH2B4, ALDH2B7, ALDH2C4, ALDH3F1, ALDH3H1, ALDH3I1, ALDH7B4; Bacillus subtilis subsp. subtilis str. 168 ywdH, aldX, dhaS, aldY]: phosphonoacetaldehyde + NAD+ + H2O = phosphonoacetate + NADH + H+
   note: The reaction equation is based on |CITS: [21543322]| and analogous |FRAME: NAD|-dependent reactions under EC 1.2.1.-.; natural substrates
   ids: KEGG R04251; MetaCyc RXN-12513; BRENDA BS429362
Gene names in square brackets are Swiss-Prot proteins with that EC number.